MNXR187963: reaction in the MetaNetX namespace

Reaction: icosanoyl-AMP (MNXM164565) + ACP (MNXM740696) = AMP (MNXM728294) + O-(S-eicosanoylpantetheine-4'-phosphoryl)-L-serine residue (MNXM8318)
Not balanced or not checked.

The same reaction in each source database:
- ModelSEED rxn48376: ACP + (arachidoyl)adenylate = AMP + H+ + Arachidoyl-ACPs
